FR 173657
Homo sapiens, Comparative Toxicogenomics Database, MeSH C105311

Interactions in context:
- FR 173657 binds to and results in decreased activity of BDKRB2 protein (PMID 10666510)
- FR 173657 inhibits the reaction [FR 190997 binds to and results in increased activity of BDKRB2 protein] (PMID 15140628)
- FR 173657 inhibits the reaction [KNG1 protein alternative form binds to and results in increased activity of BDKRB2 protein] (PMID 15140628)
- FR 173657 inhibits the reaction [KNG1 protein alternative form results in increased activity of MAPK3 protein] (PMID 11139431)
- FR 173657 inhibits the reaction [icatibant results in increased activity of MAPK3 protein] (PMID 11139431)
